Organism: Burkholderia mallei (strain NCTC 10247)

Sub-pathway: S-adenosyl-L-methionine from L-methionine
Step 1 of 1: S-adenosylmethionine synthase, gene metK (BMA10247_3424), UniProt A3MRQ4, EC 2.5.1.6
  L-methionine + ATP + H2O = S-adenosyl-L-methionine + phosphate + diphosphate [RHEA:21080]
  Cofactors: Mg(2+), K(+)
  Location: Cytoplasm
  Evidence for the pathway: by sequence model

Pathway: S-adenosyl-L-methionine biosynthesis (amino-acid biosynthesis) in Burkholderia mallei (strain NCTC 10247).
